MNXR150082: 22alpha-hydroxysteroid 23-monooxygenase

Reaction: (22S)-22-hydroxycampesterol (MNXM1371627) + a reduced flavin (MNXM728238) + O2 (MNXM735438) = (22R,23R)-22,23-dihydroxycampesterol (MNXM1371988) + an oxidized flavin (MNXM729100) + H2O (WATER)
Not balanced or not checked.
EC numbers: 1.14.14.147 (22alpha-hydroxysteroid 23-monooxygenase)

The same reaction in each source database:
- MetaCyc RXN-11529: (22S)-22-hydroxycampesterol + a reduced [NADPH-hemoprotein reductase] + dioxygen => (22R,23R)-22,23-dihydroxycampesterol + an oxidized [NADPH-hemoprotein reductase] + H2O
